MNXR114166: L-allo-threonine:NADP+ 3-oxidoreductase (decarboxylating)

Reaction: aminoacetone (MNXM1106) + CO2 (MNXM13) + NADPH (MNXM738702) = L-allo-threonine (MNXM2125) + NADP(+) (MNXM5)
Mass and charge balanced.
EC numbers: 1.1.1.381 (3-hydroxy acid dehydrogenase)

The same reaction in each source database:
- KEGG R10852 (L-allo-threonine:NADP+ 3-oxidoreductase (decarboxylating)): L-Allothreonine + NADP+ <=> Aminoacetone + CO2 + NADPH + H+
- MetaCyc RXN-16001: L-allo-threonine + NADP+ => aminoacetone + CO2 + NADPH
- Rhea 43524: L-allo-threonine + NADP(+) = aminoacetone + CO2 + NADPH
- ModelSEED rxn43923: NADP + L-Allothreonine = NADPH + CO2 + Aminoacetone
